SynGO synapse annotation of Nckipsd
Organism: Rattus norvegicus
Type: Gene Ontology causal activity model
Rationale: Figure 4, 5: SPIN90 (NCKIPSD) phosphorylation increased its postsynaptic localization and binds PSD95 (DLG4) and Shank with increased efficiency. Figure 6: "Cultured hippocampal neurons were transfected with GFP empty vector or GFP-SPIN90 WT, YE or YF at DIV 10-12 and spine head widths and lengths were analyzed at DIV 19-21. Co-transfection of RDF-actin enabled the spine morphology to be visualized. Spine head width was markedly increased in SPIN90 WT and YE-transfected cells, as compared with SPIN90 YF- and GFP-transfected cells, and spine length was slightly greater in SPIN90 YE-transfected cells than in SPIN90 WT- and YF-transfected cells (Fig. 6A,B). This suggests that SPIN90 phosphorylation contributes to the regulation of dendritic spine enlargement.". Experimental description: Results, Figure 1 legend: "Rat hippocampal neurons transfected with GFP-SPIN90 at DIV 10-12 were fixed at DIV 19-21 and labeled with the indicated antibodies" antibody: Polyclonal anti-SPIN90 serum was described previously PMID:21763308
Gene products: Nckipsd

Annotated activities:
1. activity of Nckipsd [cell-based assay, confocal microscopy, over expression analysis: PMID 23342115]
   part of: regulation of postsynapse assembly (occurs in glutamatergic synapse (part of hippocampal formation)) [PMID 23342115]